Pathway figure: Second messenger signaling pathways
Paper: The cyclic AMP signaling pathway: Exploring targets for successful drug discovery (Review). KUO YAN, et al. Mol Med Rep. 2016 May;13(5):3715-3723. PMC4838136, Figure 1

Caption: Schematic diagram of second messenger signaling pathways. The figure presents three second messengers involved in three signal transduction pathways, including cAMP-PKA-CREB, NO-cGMP-PKG and IP3-Ca2+-PKC. The detection methods, inhibitors and activators of cAMP, PKA, PDE and CREB in the cAMP-PKA-CREB pathway are depicted. cAMP, adenosine 3′,5′-cyclic monophosphate; PKA, protein kinase A; CRE, cAMP response-element; CREB, CRE binding-protein; NO, nitric oxide; cGMP, cyclic guanosine monophosphate; PKG, protein kinase G; IP3, inositol triphosphate; PKC, protein kinase C; PDE, phosphodiesterase; iNOS, inducible nitric oxide synthase; AC, adenylate cyclase; GC, guanylyl cyclase; PLC, phospholipase C; CaM, calmodulin RIA, radioimmunoassay; ELISA, enzyme-linked immunosorbent assay; HPLC-MS, high performance liquid chromatography-mass spectrometry; CTX, cholera toxin; RT-PCR, reverse transcription-quantitative polymerase chain reaction; ChIP, chromatin immunoprecipitation; EMSA, electrophoretic mobility shift assay; SAM, S-adenosylmethionine; IBMX, 3-isobutyl-1-methylxanthine.
